Foxh1 (MGI:MGI:1347465)
GO-CAM causal activity model. Organism: Mus musculus.

Annotated activities:
- Foxh1 has DNA binding [PMID 9702197]
- Foxh1 has DNA-binding transcription activator activity, RNA polymerase II-specific [PMID 18331719]
- Foxh1 has DNA-binding transcription factor activity [PMID 9702197]
- Foxh1 acts causally upstream of or within regulation of transcription by RNA polymerase II [PMID 9702197]
- Foxh1 acts causally upstream of or within anterior/posterior pattern specification [PMID 11358868]
- Foxh1 acts causally upstream of or within axial mesoderm development [PMID 11358869]
- Foxh1 acts causally upstream of or within embryonic heart tube anterior/posterior pattern specification (occurs in heart) [PMID 15363409]
- Foxh1 acts causally upstream of or within negative regulation of transcription by RNA polymerase II (input Mixl1) [PMID 17568773]
- Foxh1 acts causally upstream of or within determination of left/right symmetry [PMID 12642485]
- Foxh1 has protein binding; input Smad2 [PMID 9702197]
- Foxh1 has protein binding; input Nkx2-5 [PMID 15363409]
- Foxh1 has protein binding; input Gsc [PMID 17568773]
- Foxh1 has protein binding; input Drap1 [PMID 12471260]
- Foxh1 has sequence-specific DNA binding; input Mixl1 [PMID 17568773]
Other statements:
- Foxh1 (located in nucleus) [PMID 9702197]
- Foxh1 (part of transcription regulator complex) [PMID 9702197]